Text mining of the figure suggests these Homo sapiens genes: TRPM7, TGFBR1, SMAD2, SMAD3

Caption: The HS inhibitory mechanism of TCM (Panax notoginseng saponins, corilagin, and baicalein) by promoting extracellular matrix degradation. Panax notoginseng saponins (PNS), corilagin (Cor), and baicalein (BAI) could promote the degradation of the extracellular matrix to reduce HS. PNS inhibited HS formation potentially by inhibiting TRPM7 and regulating PI3K/AKT signaling pathway to inhibit extracellular matrix deposition. Cor inhibited TGF-β1, reduced the expression of p-Smad2/3, affected the levels of MMPs and TIMP1 proteins, inhibited the deposition of extracellular matrix, and thus attenuated HS. Up-regulation of miR-29 by BAI could inhibit TGFβ1-induced accumulation of total soluble collagen, collagen I, and α-SMA to alleviate HS.
Paper: Traditional Chinese medicine for hypertrophic scars—A review of the therapeutic methods and potential effects. Daqin Chen, et al. Front Pharmacol. 2022;13:1025602. PMC9589297, F4
Pathway figure: Traditional Chinese medicine for hypertrophic scars—A review of the therapeutic methods and potential effects
